Positive regulation of insulin secretion 4 (Mouse)
Organism: Mus musculus
Type: Gene Ontology causal activity model

Activities in causal order:
1. G protein-coupled acetylcholine receptor activity, enabled by Chrm3 [mutant phenotype: PMID 16753580]
   occurs in: plasma membrane [PMID 16753580]
   part of: phospholipase C-activating G protein-coupled acetylcholine receptor signaling pathway [PMID 16753580]
   directly positively regulates (+) step 3 (Gnaq G protein activity); step 2 (Gna11 G protein activity)

2. G protein activity, enabled by Gna11 [sequence orthology: PMID 26628681]
   occurs in: plasma membrane [PMID 20440069]
   part of: phospholipase C-activating G protein-coupled acetylcholine receptor signaling pathway [PMID 20440069]
   directly positively regulates (+) step 4 (Plcb1 phosphatidylinositol-4,5-bisphosphate phospholipase C activity)

3. G protein activity, enabled by Gnaq [sequence orthology: PMID 26628681]
   occurs in: plasma membrane [PMID 16754659]
   part of: phospholipase C-activating G protein-coupled acetylcholine receptor signaling pathway [PMID 20440069]
   directly positively regulates (+) step 4 (Plcb1 phosphatidylinositol-4,5-bisphosphate phospholipase C activity)

4. phosphatidylinositol-4,5-bisphosphate phospholipase C activity, enabled by Plcb1 [direct assay: PMID 9762362]
   occurs in: plasma membrane [PMID 16754659]
   part of: phospholipase C-activating G protein-coupled acetylcholine receptor signaling pathway [PMID 10570150]
   directly positively regulates (+) step 5 (Prkcb calcium,diacylglycerol-dependent serine/threonine kinase activity)

5. calcium,diacylglycerol-dependent serine/threonine kinase activity, enabled by Prkcb [direct assay: PMID 27226533]
   input: Marcks [PMID 27226533]
   occurs in: plasma membrane [PMID 27226533]
   part of: phospholipase C-activating G protein-coupled acetylcholine receptor signaling pathway [PMID 27226533]

6. phospholipase C-activating G protein-coupled acetylcholine receptor signaling pathway
   occurs in: type B pancreatic cell [PMID 16753580]
   positively regulates (+) step 7 (insulin secretion) [mutant phenotype: PMID 16753580]

7. insulin secretion
   occurs in: type B pancreatic cell [PMID 16753580]

Gene products: Chrm3, Gna11, Gnaq, Marcks, Plcb1, Prkcb